Proposed mitochondrial dysfunction and lipid metabolism defects in SMA iHeps
Hepatocyte-intrinsic SMN deficiency drives metabolic dysfunction and liver steatosis in spinal muscular atrophy. Damien Meng-Kiat Leow, et al. J Clin Invest. 2024 May 9;134(12). PMC11178536, F12

(A) Mitochondrial dysfunction in SMA iHeps. Dysfunction/dysregulation in mitochondrial complexes II, IV, and V, and voltage-dependent anion-selective channel protein (VDAC), as a result of decreased mRNA and/or protein subunit expression. (B) Lipid metabolism defects in SMA iHeps. Lipid metabolism gene expression dysregulation includes enzymes involved in fatty acid β-oxidation, lipid synthesis, and cholesterol synthesis pathways. Increased fatty acid accumulation due to cross-talk defects between mitochondria and fatty acid β-oxidation, increased cholesterol synthesis due to increased protein expression of HMGCS1, and increased triglyceride synthesis due to increased expression of SCD1 mRNA may account for overall lipid accumulation in SMA iHeps, as observed from Oil Red O staining assay. Portions of the figure were created with BioRender.com

Candidate Homo sapiens genes, from OCR of the figure and alias matching: BRCA2, FANCD2, PSEN1, MROS, STMN1, SMN1, SNRPN, WDTC1, ATP8A2, SLC25A4, SLC25A6, VDAC1, VDAC2, VDAC3, ACAT1, CES1, SOAT1, HMGCS1, SCD
